# 3-hydroxyindolin-2-one monooxygenase
EC 1.14.14.109
Class: Oxidoreductases > Acting on paired donors, with incorporation or reduction of molecular oxygen > With reduced flavin or flavoprotein as one donor, and incorporation of one atom of oxygen into the other donor
Systematic name: 3-hydroxyindolin-2-one,[reduced NADPH---hemoprotein reductase]:oxygen oxidoreductase (2-hydroxy-2H-1,4-benzoxazin-3(4H)-one-forming)
Also called: BX4 (gene name); CYP71C1 (gene name)

## Reaction
* 3-hydroxyindolin-2-one + [reduced NADPH---hemoprotein reductase] + O2 = 2-hydroxy-2H-1,4-benzoxazin-3(4H)-one [oxidized NADPH---hemoprotein reductase] + H2O

## Reactions in KEGG
* 3-Hydroxyindolin-2-one + [Reduced NADPH---hemoprotein reductase] + Oxygen <=> HBOA + [Oxidized NADPH---hemoprotein reductase] + H2O (R07422)

## Substrates
* 3-hydroxyindolin-2-one; [reduced NADPH---hemoprotein reductase]; O2

## Products
* 2-hydroxy-2H-1,4-benzoxazin-3(4H)-one [oxidized NADPH---hemoprotein reductase]; H2O

## Pathways
* Benzoxazinoid biosynthesis (map00402)
* Biosynthesis of various plant secondary metabolites (map00999)
* Metabolic pathways (map01100)
* Biosynthesis of secondary metabolites (map01110)

## Comment
* A cytochrome P-450 (heme-thiolate) protein. The enzyme is involved in the biosynthesis of protective and allelophatic benzoxazinoids in some plants, most commonly from the family of Poaceae (grasses).

## Orthologs
* 3-hydroxyindolin-2-one monooxygenase (BX4, CYP71C1, K13225)

## History
* EC 1.14.14.109 created 2012 as EC 1.14.13.139, transferred 2018 to EC 1.14.14.109

## References
* Glawischnig E et al. Cytochrome P450 monooxygenases of DIBOA biosynthesis: specificity and conservation among grasses. Phytochemistry 50:925-30 (1999) PMID:10385992
* Frey M et al. Analysis of a chemical plant defense mechanism in grasses. Science 277:696-9 (1997) PMID:9235894
* Spiteller P et al. Studies on the biosynthesis of 2-hydroxy-1,4-benzoxazin-3-one (HBOA) from 3-hydroxyindolin-2-one in Zea mays. Phytochemistry 57:373-6 (2001) PMID:11393516
